Relations of Homo sapiens CCDC91 in Comparative Toxicogenomics Database, through Pathway Commons
Pathway Commons computed the links between genes from records about chemicals. Many just mean that two genes share a chemical or a treatment in the cited papers.

CCDC91 has its expression controlled by NOG [PMID 27188386].
CCDC91 is affected by (-)-epigallocatechin 3-gallate [PMID 22079256]; 4,4'-sulfonyldiphenol [PMID 31601247]; Arsenic [PMID 25304211]; aflatoxin B1 [PMID 20106945, 21632981, 22100608, 27153756]; aristolochic acid A [PMID 33212167]; benzo[a]pyrene [PMID 20064835, 20106945, 21632981, 22316170, 26238291, 27901495 and 1 more]; benzo[a]pyrene diol epoxide I [PMID 26238291]; bisphenol A [PMID 31601247]; cyclosporin A [PMID 20106945, 21632981, 25562108]; dicrotophos [PMID 28302478]; dorsomorphin [PMID 27188386]; methylmercury chloride [PMID 26272509]; potassium chromate [PMID 22079256]; sodium arsenite [PMID 34032870]; temozolomide [PMID 31758290]; trichostatin A [PMID 24935251, 26272509, 27188386]; valproic acid [PMID 23179753, 25979313, 29154799].